A KEGG ortholog group

Pathways:
- Ribosome biogenesis in eukaryotes (map03008)

Diseases:
- Treacher Collins syndrome (H00610)

Functional classification:
- KEGG Orthology (KO) > Brite Hierarchies > Protein families: genetic information processing > Ribosome biogenesis
- Ribosome biogenesis > Eukaryotic type > 90S particles > Other 90S particles

Name of this ortholog: Treacher Collins syndrome protein
KEGG ortholog K14562
Symbol: TCOF1

Genes in model organisms:
- Homo sapiens (human): TCOF1
- Mus musculus (house mouse): Tcof1
- Rattus norvegicus (rat): Tcof1

References:
- Gonzales B et al. The Treacher Collins syndrome (TCOF1) gene product is involved in pre-rRNA methylation. Hum Mol Genet 14:2035-43 (2005) doi:10.1093/hmg/ddi208
- Hayano T et al. Proteomic analysis of human Nop56p-associated pre-ribosomal ribonucleoprotein complexes. Possible link between Nop56p and the nucleolar protein treacle responsible for Treacher Collins syndrome. J Biol Chem 278:34309-19 (2003) doi:10.1074/jbc.M304304200
